Pathway: L-phenylalanine biosynthesis
Organism: Sporosarcina ureae

Class: Amino-acid biosynthesis

Sub-pathway: L-phenylalanine from phenylpyruvate (PDH route)
Step 1 of 1: Phenylalanine dehydrogenase, gene pdh, UniProt P97014, EC 1.4.1.20
  L-phenylalanine + NAD(+) + H2O = 3-phenylpyruvate + NH4(+) + NADH + H(+) [RHEA:21408]
  Evidence for the pathway: by similarity
